LYN (LYN proto-oncogene, Src family tyrosine kinase)
Bos taurus, PhosphoSitePlus kinase-substrate dataset

Notation: residue and position, then seven residues on each side, with modifiable residues in lower case

Substrates (1):
- CD163L1 (CD163 molecule-like 1): Y1326 DALAEAVyEELDYLL (in vitro, human kinase)
